4-Hydroxymuconic semialdehyde (cpd04007) in ModelSEED biochemistry

formula C6H5O4, charge -1, mass 141.0; SMILES O=C/C=C(O)\C=C/C(=O)[O-]; InChIKey NJOJKLHNRGFVOS-REDYYMJGSA-M

Synonyms: (2E,4Z)-4-hydroxy-6-oxohexa-2,4-dienoate; (2E,4Z)-4-hydroxymuconate semialdehyde(1-); (2Z,4E)-4-hydroxy-6-oxohexa-2,4-dienoate; 4-hydroxymuconic semialdehyde (ambiguous); cis,trans-4-hydroxymuconic semialdehyde; cis,cis-4-Hydroxymuconic semialdehyde; cis,trans-4-Hydroxymuconic semialdehyde; cis,trans-4-hydroxymuconate semialdehyde

KEGG C06603; MetaCyc 4-HYDROXYMUCONIC-SEMIALDEHYDE, CPD-18635; ChEBI 58434, 66947

Formed in:
- O2 + Quinol => H+ + 4-Hydroxymuconic semialdehyde (rxn03560, EC 1.13.11.-, 1.13.11.66)
Consumed in:
- H2O + NAD + 4-Hydroxymuconic semialdehyde => NADH + 2 H+ + Maleylacetate (rxn03551, EC 1.2.1.61)